Organism: Homo sapiens
Type: enzyme
EC: 3.1.3.16, 3.1.3.48
Location: Cytoplasm
General function: Involved in phosphatase activity
Specific function: Inactivates MAP kinases. Has a specificity for the ERK family.
Domains: Rhodanese (PF00581), DSPc (PF00782)

## Reactions
Protein tyrosine phosphate + Water = protein tyrosine + Phosphate (experimental data)
A phosphoprotein + Water = a protein + Phosphate (experimental data)

## Associated metabolites
Phosphate; Calcium; Water

## Pathways
MAPK signaling pathway (map04010); Transcriptional misregulation in cancer (map05202)

## Gene Ontology
Biological process: toll-like receptor 1 signaling pathway; nerve growth factor receptor signaling pathway; response to nitrosative stress; peptidyl-tyrosine dephosphorylation; MyD88-dependent toll-like receptor signaling pathway; negative regulation of ERK1 and ERK2 cascade; stress-activated MAPK cascade; Toll signaling pathway; positive regulation of apoptotic process; toll-like receptor 2 signaling pathway; toll-like receptor 3 signaling pathway; toll-like receptor 4 signaling pathway; TRIF-dependent toll-like receptor signaling pathway; dorsal/ventral pattern formation; regulation of endodermal cell fate specification; regulation of fibroblast growth factor receptor signaling pathway; regulation of heart growth; response to growth factor stimulus; cell differentiation; response to organic cyclic compound; innate immune response; response to drug
Cellular component: nucleoplasm; cytosol
Function: catalytic activity; hydrolase activity; phosphoric ester hydrolase activity; phosphatase activity; phosphoprotein phosphatase activity; protein tyrosine phosphatase activity; protein tyrosine/serine/threonine phosphatase activity; map kinase tyrosine/serine/threonine phosphatase activity; hydrolase activity, acting on ester bonds
Molecular function: MAP kinase tyrosine/serine/threonine phosphatase activity; protein tyrosine phosphatase activity
Process: protein amino acid dephosphorylation; dephosphorylation; phosphate metabolic process; phosphorus metabolic process; cellular metabolic process; metabolic process

## References
PMID 15489334, PMID 18669648, PMID 18187866, PMID 19413330, PMID 8670865, PMID 9858808, PMID 10048930

Protein: Dual specificity protein phosphatase 6 (gene DUSP6, UniProt Q16828, HMDBP08913, locus 12q22-q23); also called Dual specificity protein phosphatase PYST1, MAP kinase phosphatase 3, MKP-3, Mitogen-activated protein kinase phosphatase 3